CLDN11 (Homo sapiens): relations recorded in PhosphoSitePlus

CLDN11 has its phosphorylation controlled by PTK2 [PMID 22461510, 30664792].